A compound

[Properties]
* Formula: C35H48ClN3O10S
* Exact mass: 737.2749
* Mol weight: 738.2877

The compound described above: Mertansine
KEGG compound C20259
Also called: DM 1

[Cross-references]
* CAS: 139504-50-0
* PubChem: 163311999
* ChEBI: 82755
